Pathway: fatty acid biosynthesis
Organism: Aspergillus fumigatus (strain CBS 144.89 / FGSC A1163 / CEA10) (Neosartorya fumigata)

Class: Lipid metabolism

Member: Very-long-chain 3-oxoacyl-CoA reductase, gene AFUB_027290, UniProt B0XSI3, EC 1.1.1.330
  a very-long-chain (3R)-3-hydroxyacyl-CoA + NADP(+) = a very-long-chain 3-oxoacyl-CoA + NADPH + H(+) [RHEA:48680]
  Location: Endoplasmic reticulum membrane; Single-pass membrane protein
  Evidence for the pathway: by similarity
